# putative riboflavin transport system permease protein
KEGG ortholog K24986
Symbol: ribX

Functional classification:
  KEGG Orthology (KO) > Brite Hierarchies > Protein families: signaling and cellular processes > Transporters
  Transporters > ABC transporters, prokaryotic type > Mineral and organic ion transporters > Riboflavin transporter

Cross-references:
  COG: COG0600
  TC: 3.A.1.17.7 3.A.1.17.11 3.A.1.17.14

References:
  Gutierrez-Preciado A et al. Extensive Identification of Bacterial Riboflavin Transporters and Their Distribution across Bacterial Species. PLoS One 10:e0126124 (2015) doi:10.1371/journal.pone.0126124
